STING pathway in Kawasaki-like disease and COVID-19
Homo sapiens pathway, WikiPathways WP4961
Classified as: pattern recognition receptor mediated signaling pathway; Kawasaki disease; acetylsalicylic acid drug pathway; disease pathway; vitamin D signaling pathway; COVID-19

Triggering of the STING pathway by foreign DNA or damaged mitochondrial DNA can activate multiple downstream responses.  
The STING pathway is relevant to Kawasaki-like disease in COVID-19.

Steps of the pathway:
- Intravenous immunoglobulins binds FCGR2A
- FCGR2A -| IKBKE:TBK1 complex
- IKBKE:TBK1 complex -> IRF3 {P}
- IKBKE:TBK1 complex -> CHUK:IKBKB {P}:IKBKG complex
- IRF3 {P} => IRF3 {P} [nucleus]
- IRF3 {P} [nucleus] drives transcription or translation of IFNB1 [nucleus]
- Angiotensin II -> STING1 [endoplasmic reticulum]
- STING1 [endoplasmic reticulum] -> IKBKE:TBK1 complex
- STING1 [endoplasmic reticulum] -> NLRP3
- STING1 [endoplasmic reticulum] -> ITPR1
- NLRP3 -> IL1B
- ITPR1 -> [Calcium release]
- [Calcium release] -> GSDMD
- GSDMD -> [Pyroptosis]
- [Pyroptosis] -> F3
- Cytosolic DNA (viral DNA and damaged mtDNA) binds CGAS
- CGAS -> cGAMP (inhibited by Vitamin D3)
- cGAMP -> STING1 [endoplasmic reticulum]
- Aspirin -| CGAS
- NLRX1 -| STING1 [endoplasmic reticulum]
- RELA:NFKBIA:REL:NFKB1:NFKBIE complex modifies RELA:NFKBIA {P}:REL:NFKB1:NFKBIE {P} complex (stimulated by CHUK:IKBKB {P}:IKBKG complex)
- RELA:NFKBIA {P}:REL:NFKB1:NFKBIE {P} complex => NFKBIA:NFKBIE complex
- RELA:NFKBIA {P}:REL:NFKB1:NFKBIE {P} complex => RELA:REL:NFKB1 complex
- NFKBIA:NFKBIE complex => degradation
- RELA:REL:NFKB1 complex drives transcription or translation of Cytokines [nucleus]

Gene products (21): F3, CHUK, IKBKE, IL1B, GSDMD, IFNB1, ITPR1, FCGR2A, NLRP3, TBK1, NLRX1, STING1, IRF3, CGAS, IKBKB, IKBKG, RELA, NFKBIA, REL, NFKB1, NFKBIE

Small molecules: Angiotensin II, Aspirin, Vitamin D3, cGAMP

Linked pathways: Calcium release; Pyroptosis
Diagram labels: Nucleus
References:
- Berthelot JM et al. (2020) Kawasaki-like diseases and thrombotic coagulopathy in COVID-19: delayed over-activation of the STING pathway? Emerg Microbes Infect. PMID 32574107